# Beta-lactamase (ampC, PA4110); also called Cephalosporinase

Organism: Pseudomonas aeruginosa PAO1
Location: Periplasm
General function: Involved in beta-lactamase activity
Specific function: This protein is a serine beta-lactamase with a substrate specificity for cephalosporins

## Reactions
Penicillin + Water <=> Penicilloic acid
beta-Lactam + Water <=> Substituted beta-amino acid
Water + a β-lactam => a substituted β-amino acid
A beta-lactam + Water => a substituted beta-amino acid

## Pathways
Penicillin and cephalosporin biosynthesis (pae00311); beta-Lactam resistance (pae00312)

## Metabolites
Water

## Gene Ontology
Component: cell part; outer membrane-bounded periplasmic space; periplasmic space
Function: beta-lactamase activity; catalytic activity; hydrolase activity; hydrolase activity, acting on carbon-nitrogen (but not peptide) bonds; hydrolase activity, acting on carbon-nitrogen (but not peptide) bonds, in cyclic amides
Process: antibiotic catabolic process; antibiotic metabolic process; cellular metabolic process; drug metabolic process; metabolic process